Scheme of establishment and application of Nano-IFNG/Zole for remodeling the suppressive TIME induced by iRFA
Bisphosphonate-mineralized nano-IFNγ suppresses residual tumor growth caused by incomplete radiofrequency ablation through metabolically remodeling tumor-associated macrophages. Zhicheng Yan, et al. Theranostics. 2025;15(3). PMC11700868, F1

Scheme of establishment and application of Nano-IFNγ/Zole for remodeling the suppressive TIME induced by iRFA. Bisphosphonate-mineralized nano-IFNγ (Nano-IFNγ/Zole) was dispersed in alginate gel and injected into the peripheral tumor during the final stage of RFA surgery. A single administration of Nano-IFNγ/Zole can exert a long-term immune regulatory effect by retaining in residual tumors after iRFA. Zoledronate acts as an immune regulator by blocking the mevalonate metabolic pathway in TAMs, delaying the acidification process in intracellular lysosomes through blockade of isoprene modification of small GTPase in the mevalonate metabolic pathway. Inhibited lysosomal acidification activates TFEB signaling and promotes its nuclear translocation, which collaborates with IFNγ-mediated JAK/STAT1 pathway on reprogramming the immunosuppressive M2 TAMs to M1 type, thereby reshaping the suppressive TIME of CRCLM after iRFA and delaying the recurrence and metastasis of residual tumors

Text mining of the figure suggests these Homo sapiens genes: IFNG, ARG1, NOS2, STAT6, IRF4, STAT1, IFNGR1, IFNGR2, JAK1, JAK2, KLHL27, TFEB
